CAV3 (Homo sapiens): relations recorded in Comparative Toxicogenomics Database
This database curates links between chemicals and genes. Its gene-to-gene pairs are inferred by rule, often only because both genes are linked to the same chemical, so the cited papers may not show a direct effect.

CAV3 catalyses a step that follows the step catalysed by ABCA1 [PMID 19221014, 20372816]; ABCG1 [PMID 19221014, 20372816]; APOA1 [PMID 12531903, 19221014, 20056921]; CYP27A1 [PMID 12117727, 12531903, 19221014]; NPC1 [PMID 16174794, 19221014].
CAV3 catalyses a step that precedes the step catalysed by CES1 [PMID 8049197, 11015575, 12773168, 19221014]; CYP11A1 [PMID 10888668, 11226075, 16054388, 16199348, 19221014, 19900470]; CYP27A1 [PMID 8078928, 8443234, 8496670, 9215552, 9660774, 11408283 and 8 more]; CYP3A4 [PMID 19221014]; CYP46A1 [PMID 14640697, 19221014, 19286353]; CYP7A1 [PMID 1175606, 7925343, 11013305, 12700418, 15696852, 19221014]; FGFR4 [PMID 15750181, 19221014]; LCAT [PMID 4847537, 19221014]; PTH [PMID 15891005, 21294223]; TMEM97 [PMID 18070364, 19221014]; VDR [PMID 15883634, 16048257, 21294223].
CAV3 changes the state of ALG2 [PMID 18997320, 21294223]; ALOX5 [PMID 7577949, 21294223]; ALPP [PMID 16815919, 21294223]; ANXA5 [PMID 11578147, 16076491, 21294223]; AOC1 [PMID 12072962, 21294223]; BID [PMID 19284563, 21294223]; CALM1 [PMID 15381065, 15628869, 21294223]; CAPN1 [PMID 21294223, 31398423]; CASP3 [PMID 19221014, 28275691, 35385781]; CASR [PMID 21294223]; CDK5R1 [PMID 18242949, 21294223]; CLEC4E [PMID 19221014, 26296894]; CP [PMID 17242517, 21294223]; F8 [PMID 11513607, 21294223]; GABBR1 [PMID 15627515, 21294223]; GABBR2 [PMID 15627515, 21294223]; GAST [PMID 9277405, 21294223]; IL1B [PMID 21294223, 21320518]; IL2 [PMID 21294223, 21320518]; ITGB1BP2 [PMID 21294223, 23184943]; ITIH1 [PMID 16768462, 21294223]; ITIH2 [PMID 16768462, 21294223]; MAPK1 [PMID 12847114]; MAPK3 [PMID 12847114]; MARCO [PMID 18836211, 21294223].
CAV3 changes the state of MGP [PMID 18369157, 21294223]; MMP2 [PMID 21294223, 22314268]; MMP9 [PMID 21294223, 22314268]; NR1I3 [PMID 16051528, 19221014]; OCLN [PMID 11054866, 21294223]; PCDH19 [PMID 18469813, 21294223]; PPARA [PMID 11779144, 19221014]; PRL [PMID 6197504, 21294223]; PRLR [PMID 6197504, 21294223]; PTK2 [PMID 10640419, 11054866, 19221014, 21294223, 29803841, 35385781]; RXRA [PMID 11779144, 19221014]; RYR1 [PMID 15381065, 15628869, 21294223]; S100A13 [PMID 16766622, 21294223]; S100A2 [PMID 17239974, 21294223]; S100A8 [PMID 17050004, 21294223]; S100A9 [PMID 17050004, 21294223]; SOD1 [PMID 21294223]; SREBF1 [PMID 19221014, 27324795]; SREBF2 [PMID 19221014, 27324795]; SUGT1 [PMID 21294223, 23184943]; TJP1 [PMID 11054866, 21294223]; TNFAIP6 [PMID 16768462, 21294223]; TNNC1 [PMID 18212018, 21294223]; UMOD [PMID 21294223, 35263610]; VDR [PMID 16051528, 19221014].
CAV3 changes the state of WNT5A [PMID 21294223, 24658506].
CAV3 controls expression of GNAI3 [PMID 19221014]; GNAS [PMID 19221014]; MYH7 [PMID 12847114].
CAV3 has its expression controlled by TP73.
CAV3 is affected by 17beta-estradiol [PMID 19484750, 31614463, 32145629]; 2,3,7,8-tetrachlorodibenzodioxine [PMID 22298810]; CGP 52608 [PMID 28238834]; Resveratrol [PMID 23557933]; aflatoxin B1 [PMID 27153756]; amiodarone [PMID 19774075]; bis(2-ethylhexyl) phthalate [PMID 31163220]; gold molecular entity [PMID 34973136]; silicon dioxide [PMID 25895662]; sirolimus [PMID 21245298]; sunitinib [PMID 31533062]; valproic acid [PMID 29154799].
CAV3 is in a complex with RORA.